Text mining of the figure suggests these Homo sapiens genes: TLR4, AXL, SOCS3
Text mining of the figure suggests these Mus musculus genes: oh, Tlr4, Axl, Socs3

Caption: Schematic indicating that moderate increase bilirubin can inhibit doxorubicin-induced gap junction’ dysfunction and conduction abnormalities via regulating AMPK-Axl-SOCS3 signaling axis. Doxorubicin significantly increases the phosphorylation of JNK and Cx43 in mouse cardiomyocytes, leading to gap junction’ dysfunction and conduction abnormalities and causing cardiotoxicity. Bilirubin induces SOCS3 expression in an AMPK-Axl-dependent manner, inhibiting JNK-Cx43 signaling pathway to improve gap junction’ function and conduction abnormalities.
Paper: Bilirubin Improves Gap Junction to Alleviate Doxorubicin-Induced Cardiotoxicity by Regulating AMPK-Axl-SOCS3-Cx43 Axis. Siqi Zhang, et al. Front Pharmacol. 2022;13:828890. PMC9082937, F7
Pathway figure: Bilirubin Improves Gap Junction to Alleviate Doxorubicin-Induced Cardiotoxicity by Regulating AMPK-Axl-SOCS3-Cx43 Axis
